Category: Other_receptors;TOLL
Organism: Homo sapiens
Source: Almen2009, classes

Members (8):
- CD180, TLR1, TLR10, TLR2, TLR3, TLR4, TLR6, TLR7